Ecballium elaterium attenuates neuroinflammation in an animal model of Alzheimer’s disease through modulation of nuclear factor KB pathway
Ecballium elaterium attenuates neuroinflammation in an animal model of Alzheimer’s disease through modulation of nuclear factor κB pathway . Soomaayeh Heysieattalab, et al. Avicenna J Phytomed. 2022 Jan-Feb;12(1):89-100. PMC8801219, F8

Schematic illustration of inflammation signaling pathway in AD. Inflammatory cascade which was triggered by NBM lesion primarily involved NF-κB which regulates cytokines and COX-2 expression. IκBα/P-IκBα ratio, which was regulated by ROS molecules, directly amplifies the cascade. EE fruit juice could remarkably attenuate NF-κB pathway so, inhibit inflammation and following events

Automatic matches of the figure's words to Homo sapiens gene names (unchecked): TNF, MYD88, IL1B, TRADD
